MNXR166191: reaction in the MetaNetX namespace

Reaction: a nucleoside (MNXM730838) + phosphate (MNXM9) = a nucleoside 5'-phosphate (MNXM737907) + H2O (WATER)
Mass and charge balanced.
Compounds:
- a nucleoside (MNXM730838; chebi:33838), C5H8O3*2, charge 0, SMILES [*][C@@H]1[C@H](O)[C@@H](CO)O[C@H]1[*]
- phosphate (MNXM9; chebi:43474), HO4P, charge -2, SMILES [H]OP(=O)([O-])[O-]
- a nucleoside 5'-phosphate (MNXM737907; chebi:57867), C5H7O6P*2, charge -2, SMILES [*][C@@H]1[C@H](O)[C@@H](COP(=O)([O-])[O-])O[C@H]1[*]
- H2O (WATER; mnx:WATER), H2O, charge 0, SMILES [H]O[H]

The same reaction in each source database:
- Rhea 22140: a nucleoside 5'-phosphate + H2O = a nucleoside + phosphate
